# lanthipeptide synthase
EC 3.13.2.4
Class: Hydrolases > Acting on carbon-sulfur bonds > Thioether and trialkylsulfonium hydrolases
Systematic name: [protein]-(methyl)lanthionine hydrolase
Also called: lanthipeptide synthetase

[Reaction]
  (1) a [protein]-L-serine + a [protein]-L-cysteine = a [protein] with lanthionine crosslink + H2O (overall reaction)
  (1a) a [protein]-L-serine = a [protein]-2-aminoprop-2-enoate + H2O
  (1b) a [protein]-2-aminoprop-2-enoate + a [protein]-L-cysteine = a [protein] with lanthionine crosslink
  (2) a [protein]-L-threonine + a [protein]-L-cysteine = a [protein] with 3-methyllanthionine crosslink + H2O (overall reaction)
  (2a) a [protein]-L-threonine = a [protein]-(Z)-2-aminobutenoate + H2O
  (2b) a [protein]-(Z)-2-aminobutenoate + a [protein]-L-cysteine = a [protein] with 3-methyllanthionine crosslink

[Reactions in KEGG]
  [Protein]-L-serine + [Protein]-L-cysteine <=> [Protein] with lanthionine crosslink + H2O (R13365)
  [Protein]-L-serine <=> [Protein]-dehydroalanine + H2O (R13366)
  [Protein]-dehydroalanine + [Protein]-L-cysteine <=> [Protein] with lanthionine crosslink (R13367)
  [Protein]-L-threonine + [Protein]-L-cysteine <=> [Protein] with 3-methyllanthionine crosslink + H2O (R13368)
  [Protein]-L-threonine <=> [Protein]-(Z)-2-aminobutenoate + H2O (R13369)
  [Protein]-(Z)-2-aminobutenoate + [Protein]-L-cysteine <=> [Protein] with 3-methyllanthionine crosslink (R13370)

[Substrates]
  [protein]-L-serine; [protein]-L-cysteine; [protein]-2-aminoprop-2-enoate; [protein]-L-threonine; [protein]-(Z)-2-aminobutenoate

[Products]
  [protein] with lanthionine crosslink; H2O; [protein]-2-aminoprop-2-enoate; [protein] with 3-methyllanthionine crosslink; [protein]-(Z)-2-aminobutenoate

[Comment]
  The lanthipeptides are a family of ribosomally synthesized and post-translationally modified peptides (RiPPs) that is characterized by the presence of multiple lanthionine (Lan) and 3-methyllanthionine (MeLan) crosslinks, which are formed by lanthipeptide synthases. These enzymes catalyse dehydration of Ser/Thr residues, followed by intramolecular addition of the thiol group of a Cys residue to the dehydro amino acids, which results in the formation of the thioether crosslinks of (methyl)lanthionine.

[Orthologs]
  class III lanthionine synthetase (lanKC, ramC, K24914)
  class I lanthipeptide synthase (lanC, nisC, K20484)
  class IV lanthipeptide synthase (lanL, venL, K27863)
  class II lanthipeptide synthase (lanM, procM, K27862)
  class I lanthipeptide synthase (lanB, nisB, K20483)

[History]
  EC 3.13.2.4 created 2024

[References]
  Li B et al. Structure and mechanism of the lantibiotic cyclase involved in nisin biosynthesis. Science 311:1464-7 (2006) PMID:16527981
  Willey JM and van der Donk WA. Lantibiotics: peptides of diverse structure and function. Annu Rev Microbiol 61:477-501 (2007) PMID:17506681
  Li B and van der Donk WA. Identification of essential catalytic residues of the cyclase NisC involved in the biosynthesis of nisin. J Biol Chem 282:21169-75 (2007) PMID:17513866
  Goto Y et al. Discovery of unique lanthionine synthetases reveals new mechanistic and evolutionary insights. PLoS Biol 8:e1000339 (2010) PMID:20351769
  Zhang Q et al. Evolution of lanthipeptide synthetases. Proc Natl Acad Sci U S A 109:18361-6 (2012) PMID:23071302
